Possible Homo sapiens genes, matched automatically to the figure's text: PTEN, AURKA, EGFR, NF1, MTOR

Caption: Common mechanisms of secondary endocrine resistance in advanced ER+ breast cancer. Aberrant activation of RTKs (HER2, IGFR1, FGFR, EGFR) by mutations or amplifications leads to activation of the PI3K and MAPK signaling pathways. NF1 loss-of-function mutations result in constitutively active RAS leading to downstream activation of both PI3K and MAPK pathways. PI3K and MAPK pathways activation induces ER phosphorylation and ligand-independent activation leading to transcription of ER-regulated genes despite estrogen blockade with endocrine therapy. Targeting upstream activation of RTKs (FGFR inhibition) or downstream oncogenic proteins of the PI3K pathway (AKT inhibition) and MAPK pathway (ERK inhibition) provides therapeutic options that can potentially overcome secondary endocrine resistance when combined with antiestrogen therapy. Point mutations of ER (ESR1 mutations) are another common mechanism of endocrine resistance rendering aromatase inhibitors ineffective. Oral SERDs ± targeted therapies present as an effective treatment option in ESR1 mutated tumors. CERANs, SERCAs, ShERPAs, and PROTACs are novel agents with therapeutic potential to overcome resistance to traditional endocrine therapies and are under development. NOTCH signaling upregulation has been shown to promote breast cancer stem-like cell expansion and its pharmacologic disruption can lead to reversal of resistance to antiestrogen therapy. AURKA overactivation has been linked to downregulation of estrogen receptors leading to endocrine resistance and worse prognosis. Novel agents targeting AURKA are being investigated as a potential therapeutic approach to overcome endocrine resistance. Abbreviations: AURKA, aurora kinase A; BRAF, v-raf murine sarcoma viral oncogene homolog B1; CERAN, Complete Estrogen Receptor Antagonist; EGFR, epidermal growth factor receptor; ERK, extracellular signal-regulated kinase; ER, estrogen receptor; ERE, estrogen receptor element; FGFR, fibroblast growth factor receptor; GTP, Guanosine-5’-triphosphate; HRAS, Hras proto-oncogene; HER, human epidermal growth factors receptor; IGFR, insulin-like growth factor; KRAS, Kirsten rat sarcoma virus; mTOR, mammalian target of rapamycin; MAP2K, mitogen-activated protein kinase; MEK, mitogen-activated protein kinase kinase; NOTCH, notch signaling pathway; NF, nuclear factor; NRAS, neuroblastoma RAS viral oncogene Humalog; PROTAC, Proteolysis Targeting Chimera; PI3K, phosphoinositide 3-kinases; PTEN, phosphatase and TENsin homolog; RAS rat sarcoma signaling; Raf, rapidly accelerated fibrosarcoma; ShERPA, selective human estrogen receptor partial agonist; SERCA, selective estrogen receptor covalent antagonist
Paper: Metastatic ER+ Breast Cancer: Mechanisms of Resistance and Future Therapeutic Approaches. Farah Raheem, et al. Int J Mol Sci. 2023 Nov;24(22). PMC10671474, F2
Pathway figure: Common mechanisms of secondary endocrine resistance in advanced ER+ breast cancer
